# Transferred to 1.14.19.20
EC 1.14.21.6
Class: Oxidoreductases > Acting on paired donors, with incorporation or reduction of molecular oxygen > With NADH or NADPH as one donor, and the other dehydrogenated

Comment
* Transferred entry: lathosterol oxidase. Now EC 1.14.19.20, Delta7-sterol 5(6)-desaturase

History
* EC 1.14.21.6 created 1972 as EC 1.3.3.2, transferred 2005 to EC 1.14.21.6, deleted 2015
